Spns1 (MGI:MGI:1920908)
Organism: Mus musculus
Type: Gene Ontology causal activity model

Activities:
1. lysophospholipid:sodium symporter activity, enabled by Spns1 [sequence orthology: PMID 36161949]
   occurs in: lysosome [PMID 36161949]
   part of: lysophospholipid transport (input lysophosphatidylethanolamine zwitterion; input lysophosphatidylethanolamine) [PMID 36161949]
2. activity of Spns1 [mutant phenotype: PMID 36161949]
   is causally upstream of or within regulation of lysosome organization [mutant phenotype: PMID 36161949]
3. activity of Spns1 [mutant phenotype: PMID 36161949]
   is causally upstream of or within step 4 (phospholipid efflux) [mutant phenotype: PMID 36161949]
4. phospholipid efflux
   input: lysophosphatidylethanolamine [PMID 36161949]; lysophosphatidylethanolamine zwitterion [PMID 36161949]

Gene products: Spns1